Relations of Homo sapiens SLC15A2 in Comparative Toxicogenomics Database, through Pathway Commons

SLC15A2 is affected by 17beta-estradiol [PMID 17404688, 20660070]; 17beta-hydroxy-5alpha-androstan-3-one [PMID 29581250]; 4,4'-sulfonyldiphenol [PMID 31601247]; N(alpha)-methyl-L-tryptophan [PMID 22595364, 31054353]; aflatoxin B1 [PMID 30157460]; all-trans-retinoic acid [PMID 33167477]; benazepril [PMID 18713951]; benzo[a]pyrene [PMID 27901495]; calcitriol [PMID 21592394]; copper(II) sulfate [PMID 19549813]; crocidolite asbestos [PMID 25351596]; enalapril [PMID 18713951]; genistein [PMID 26865667]; methyl methanesulfonate [PMID 23649840]; ozone [PMID 35430440]; progesterone [PMID 17404688, 20660070, 21540246]; quinapril hydrochloride [PMID 18713951]; quinaprilat [PMID 18713951]; silicon dioxide [PMID 25351596]; sodium arsenite [PMID 17879257]; spirapril [PMID 18713951]; sunitinib [PMID 31533062]; testosterone [PMID 21592394]; triclosan [PMID 29596926, 30510588]; zoledronic acid [PMID 24714768].